Uptake and fate of EVs
Shedding Light on Extracellular Vesicle Biogenesis and Bioengineering. Fei Teng, et al. Adv Sci (Weinh). 2020 Jan;8(1):2003505. PMC7788585, F3

Uptake and fate of EVs. EVs can trigger intracellular signaling of recipient cells via ligand‐receptor interaction, such as antigen presentation, immune modulation and morphogen signaling. Alternatively, exogenous EVs can transfer their cargos into recipient cells by entering the cells. EVs can be internalized into recipient cells by different mechanisms, including membrane fusion and various endocytic pathways (e.g., receptor‐mediated endocytosis, caveolin‐mediated endocytosis, lipid raft‐mediated endocytosis, phagocytosis and macropinocytosis). The fusion of EVs with the plasma membrane can release their contents into the cytoplasm of recipient cells, while the endocytosed EVs reach MVBs via the canonical endosomal pathway. These internalized EVs might be degraded after the fusion of MVBs with lysosomes or be secreted from recipient cells mixed with endogenous ILVs (not shown). Also, they might back‐fuse with the limiting membrane of MVBs, leading to the release of the EV cargos into the cytoplasm, a process that is poorly understood. Abbreviations: EV, extracellular vesicle; MVB, multivesicular body; ILV, intraluminal vesicle; TCR, T‐cell receptor; MHC, major histocompatibility complex; PD1, programmed cell death protein 1; PD‐L1, programmed death‐ligand 1; Fz, Frizzled receptor.
